Biosynthesis of protegencin in Pseudomonas protegens CHA0

Organism: Pseudomonas protegens CHA0 (NCBI taxon 1124983)
Biosynthetic class: other
Locus: LS999205.1, positions 303446-316434. Evidence linking the locus to the compound: Knock-out studies
Annotation: completeness complete, quality questionable.

Compounds
- protegencin: SMILES C#CC#CC#CC#CC=CCCCCCCCC(=O)O; bioactivity: antialgal, antifungal; structure evidence: NMR; database ids npatlas:NPA033161

Genes, in cluster order
- PPRCHA0_0263 (VAV66565.1; 395 aa, - strand): auxiliary transport protein, MFP family. predicted role: transport
- PPRCHA0_0264 (VAV66566.1; 531 aa, + strand): drug resistance transporter, EmrB/QacA family. predicted role: transport
- PPRCHA0_0265 (VAV66567.1; 348 aa, - strand): transcriptional regulator, AraC family. predicted role: regulatory
- PPRCHA0_0266 (VAV66568.1; 620 aa, + strand): AMP-binding protein. predicted role: biosynthetic, additional; domain order CAL_domain
- PPRCHA0_0267 (VAV66569.1; 302 aa, + strand): fatty acid desaturase family protein
- PPRCHA0_0268 (VAV66570.1; 318 aa, + strand): fatty acid desaturase family protein
- PPRCHA0_0269 (VAV66571.1; 106 aa, + strand): phosphopantetheine attachment site domain protein. predicted role: biosynthetic, additional; domain order ACP
- PPRCHA0_0270 (VAV66572.1; 659 aa, + strand): fatty acid desaturase family protein. predicted role: biosynthetic, additional; domains PF00561, Abhydrolase_6
- rubA2 (PPRCHA0_0271, VAV66573.1; 65 aa, + strand): rubredoxin
- PPRCHA0_0272 (VAV66574.1; 308 aa, + strand): hypothetical protein. predicted role: biosynthetic, additional; domains Abhydrolase_6, PF00561
- lpdA_2 (PPRCHA0_0273, VAV66575.1; 484 aa, + strand): dihydrolipoyl dehydrogenase. predicted role: biosynthetic, additional; domains Pyr_redox_2; EC 1.8.1.4

References: doi:10.1073/pnas.2107695118, doi:10.1128/mbio.00715-21, doi:10.1021/acschembio.1c00276